A KEGG ortholog group

## Pathways
* ABC transporters (map02010)

## Functional classification
* KEGG Orthology (KO) > Brite Hierarchies > Protein families: signaling and cellular processes > Transporters
* KEGG Orthology (KO) > Brite Hierarchies > Protein families: signaling and cellular processes > Antimicrobial resistance genes
* Transporters > ABC transporters, eukaryotic type > Other subfamilies > Macrolide exporter
* Antimicrobial resistance genes > Gene variants > Macrolide resistance genes > Transporters

Name of this ortholog: lincosamide and streptogramin A transport system ATP-binding/permease protein
KEGG ortholog K19350
Symbol: lsa

## Cross-references
* COG: COG0488
* TC: 3.A.1.121

## References
* Singh KV and Murray BE. Differences in the Enterococcus faecalis lsa locus that influence susceptibility to quinupristin-dalfopristin and clindamycin. Antimicrob Agents Chemother 49:32-9 (2005) doi:10.1128/AAC.49.1.32-39.2005
